ansatrienin biosynthesis

Organisms with evidence: Streptomyces flaveolus, Escherichia coli str. K-12 substr. MG1655, Pseudomonas putida, Pseudomonas putida KT2440, Enterococcus gallinarum, Streptococcus pneumoniae, Staphylococcus aureus, Streptomyces sp. XZQH13, Bacillus subtilis subsp. subtilis str. 168, Bacillus spizizenii str. W23
Source: MetaCyc
The source copy stores no step order; order and directions below are inferred from shared metabolites.

Identifier: PWY-8040
Synonyms: mycotrienin biosynthesis; trienomycin biosynthesis
Pathway class: Antibiotic Biosynthesis; Polyketide Biosynthesis
Expected taxonomic range: Actinobacteria

Steps:
1. 3-amino-5-hydroxybenzoate + ATP + an [acp] domain within a polyketide synthase => 3-amino-5-hydroxybenzoyl-[ansatrienin PKS] + AMP + diphosphate (EC 6.2.1.74; RXN-20329)
   enzyme: 3-amino-5-hydroxybenzoate-[ansamycin PKS] ligase [Streptomyces flaveolus], encoded by mycD5 (H9TEA2), mycD4 (H9TEA1), mycD3 (H9TEA0), mycD2 (H9TE99), mycD1 (H9TE98)
   follows step 3
2. 3-amino-5-hydroxybenzoyl-[ansatrienin PKS] + 2 (S)-methylmalonyl-CoA + 6 malonyl-CoA + 9 NADPH + 17 H+ => nonaketide-[ansatrienin PKS] + 8 coenzyme A + 9 NADP+ + 8 CO2 + 5 H2O (EC 2.3.1.M77; RXN-20327)
   enzyme: ansatrienin polyketide synthase complex [Streptomyces flaveolus], encoded by mycD1 (H9TE98) + mycD2 (H9TE99) + mycD3 (H9TEA0) + mycD4 (H9TEA1) + mycD5 (H9TEA2)
3. nonaketide-[ansatrienin PKS] => protoansatrienin + an [acp] domain within a polyketide synthase (EC 2.3.1.M78; RXN-20328)
   enzyme: protoansatrienin amide synthase [Streptomyces flaveolus], encoded by mycE (H9TEA3)
4. S-adenosyl-L-methionine + protoansatrienin => S-adenosyl-L-homocysteine + 3-O-methylprotoansatrienin + H+ (EC 2.1.1.M52; RXN-20425)
   enzyme: protoansatrienin 3-O-methyltransferase [Streptomyces flaveolus], encoded by mycF3 (H9TEA5)
5. L-alanine <=> D-alanine (EC 5.1.1.10, 5.1.1.1; ALARACECAT-RXN)
   enzyme: alanine racemase [Escherichia coli], encoded by malY (b1622), metC (b3008); cofactors: pyridoxal 5'-phosphate; located in cytosol
   enzyme: alanine racemase [Pseudomonas putida], encoded by dadX (PP_5269); cofactors: pyridoxal 5'-phosphate; located in cytosol
   enzyme: alanine racemase [Escherichia coli], encoded by dadX (b1190); cofactors: pyridoxal 5'-phosphate; inhibited by glycyl-glycine, 2-chloro-L-alanine, glycine, L-cycloserine (competitive), D-cycloserine (competitive); located in cytosol
   enzyme: alanine racemase [Pseudomonas putida], encoded by alr (PP_3722); cofactors: pyridoxal 5'-phosphate; located in periplasm (sensu Gram-negative Bacteria)
   enzyme: alanine racemase, gene not recorded (protein alanine racemase subunit); cofactors: pyridoxal 5'-phosphate; inhibited by phenylhydrazine, hydroxylamine
   enzyme: alanine racemase [Escherichia coli], encoded by alr (b4053); cofactors: pyridoxal 5'-phosphate; inhibited by D-cycloserine; located in cytosol
   enzyme: alanine racemase [Enterococcus gallinarum], encoded by vanT (Q9X3P3)
6. ATP + D-alanine + a holo [D-alanyl carrier protein] => a D-alanyl-[D-alanyl carrier protein] + AMP + diphosphate (EC 6.2.1.54; RXN-18014)
   enzyme: D-alanine--[D-alanyl carrier protein] ligase [Streptococcus pneumoniae], encoded by dltA (spr1982)
   enzyme: D-alanine--[D-alanyl carrier protein] ligase [Staphylococcus aureus], encoded by dltA (SAOUHSC_00869)
   enzyme: D-alanine--[D-alanyl carrier protein] ligase [Streptomyces sp. XZQH13], encoded by astC (A0A023J9T3)
   enzyme: D-alanine--[D-alanyl carrier protein] ligase [Bacillus subtilis], encoded by dltA (BSU38500); located in cytosol
   enzyme: D-alanine--[D-alanine carrier protein] ligase [Bacillus subtilis], encoded by dltA (E0TWR6)
   follows step 7
7. a D-alanyl-[D-alanyl carrier protein] + 3-O-methylprotoansatrienin => a holo [D-alanyl carrier protein] + D-alanyl-3-O-methylprotoansatrienin (EC 2.3.2.v; RXN-20415)
   enzyme: protoansatrienin D-alanyltransferase [Streptomyces sp. XZQH13], encoded by astC (A0A023J9T3)
   follows step 4
8. cyclohexane-1-carbonyl-CoA + D-alanyl-3-O-methylprotoansatrienin => trienomycin A + coenzyme A + H+ (EC 2.3.1.dp; RXN-20424)
   enzyme: trienomycin A synthase [Streptomyces sp. XZQH13], encoded by astF1 (A0A023J9D7)
9. 2-methylbutanoyl-CoA + D-alanyl-3-O-methylprotoansatrienin => trienomycin B + coenzyme A + H+ (EC 2.3.1.dp; RXN-20431)
   enzyme: trienomycin B synthase [Streptomyces sp. XZQH13], encoded by astF1 (A0A023J9D7)
   follows step 7

Genes (15): mycD5, mycD4, mycD3, mycD2, mycD1, mycE, mycF3, malY, dadX, alr, metC, vanT, dltA, astC, astF1
